# Pcdhb18
Organism: Mus musculus
Protein name: Protocadherin beta-18

Ligands in cell-cell communication lists:
Pcdhb18 (Protocadherin beta-18): listed by CellChatDB v2, ConnectomeDB2025; PCDH signalling; cell-cell contact; PMID 35253643, 32694982, 25171406